# GATA3 (GATA binding protein 3)

Organism: Homo sapiens
Source: CollecTRI2
Regulator class: DNA-binding transcription factor
Content: signed links from curated resources and from text mining of abstracts (ExTRI2); counts in brackets are statements of an increase or a decrease

Activated targets (177):
- CRLF2: ExTRI2; PMID 35115686, 30859636
- TNFRSF4: ExTRI2; PMID 36107619
- HIC1: ExTRI2; PMID 36468944
- STAT6: ExTRI2; PMID 21276008
- CCL21: ExTRI2; PMID 31257992
- KLHL42: ExTRI2; PMID 36400759
- NOTCH1 (notch receptor 1): ExTRI2; PMID 21867929, 24098325
- GFI1B: ExTRI2, GEREDB (2 up, 0 down); PMID 17272506
- CHST15: ExTRI2; PMID 32595831
- TAL1: ExTRI2, TFactS; PMID 9020185
- RUNX1: ExTRI2; PMID 31634421
- KLK1: ExTRI2, TRRUST, GEREDB, NTNU Curated (3 up, 0 down); PMID 19232384
- OCLN: ExTRI2; PMID 29510139
- CD24: ExTRI2 (3 up, 0 down); PMID 36547230
- POMC: ExTRI2 (2 up, 0 down); PMID 29275211
- CDX2: ExTRI2, TRRUST, GEREDB, DoRothEA_A (5 up, 0 down); PMID 19700764
- F2R: ExTRI2 (2 up, 0 down); PMID 35946556
- TIMM44: ExTRI2; PMID 36438483
- ATF1: ExTRI2; PMID 31204011
- CHAT (choline O-acetyltransferase): ExTRI2; PMID 36989306
- DBH: ExTRI2, TFactS (2 up, 0 down); PMID 20100814, 18338249, 10835639, 16943277
- PIK3CA: ExTRI2; PMID 24762440
- CDH2: ExTRI2, IntAct; PMID 26028330, 35946556
- CD40LG: ExTRI2, HTRI, TRRUST, DoRothEA_A (2 up, 0 down); PMID 18719603
- THBS2: ExTRI2; PMID 19729201
- BCL2L1 (BCL2 like 1): ExTRI2, GEREDB (4 up, 0 down); PMID 20499358, 29170477, 20702712
- ESR1: ExTRI2, TRRUST, NTNU Curated, DoRothEA_A (13 up, 3 down); PMID 17616709, 20130088, 25258321, 6552080, 29902578, 27041579, 23172872, 34839571 and 6 more
- IVL: ExTRI2; PMID 24346062
- FLG2: ExTRI2 (2 up, 0 down); PMID 28928464, 34354585
- IL20: ExTRI2; PMID 28514748
- SOX4: ExTRI2; PMID 22751141
- TGFB1: ExTRI2; PMID 30291167
- F11R: ExTRI2 (2 up, 0 down); PMID 27036044
- SERTAD2: ExTRI2; PMID 27109496
- CXCL13: ExTRI2; PMID 28355561
- PDZK1: ExTRI2; PMID 36856111
- GSK3B (glycogen synthase kinase 3 beta): ExTRI2; PMID 32795510
- DLC1: ExTRI2; PMID 19483726
- MUL1: ExTRI2; PMID 25145352
- CCR4: ExTRI2 (2 up, 0 down); PMID 27402079, 14500650
- THY1: ExTRI2; PMID 36550322
- MIR503: ExTRI2 (2 up, 0 down); PMID 27267060
- PRICKLE1: ExTRI2; PMID 36468944
- CLDN3: ExTRI2; PMID 29842880
- GATA3: HTRI, TRRUST, GOA; PMID 19559773, 20484083
- CDKN1A: ExTRI2; PMID 25232488
- NELFCD (negative elongation factor complex member C/D): ExTRI2; PMID 35438764
- MKI67: ExTRI2; PMID 20484821
- APOBEC3B: ExTRI2; PMID 32934779
- IL5: ExTRI2, TRRUST, TFactS, CytReg, NTNU Curated, DoRothEA_A (82 up, 3 down); PMID 10212281, 16498264, 17270283, 20522714, 7791790, 11579103, 11544451, 17845581 and 69 more
- GZMA: ExTRI2 (2 up, 0 down); PMID 26519105
- FOXP3: ExTRI2, IntAct, NTNU Curated (7 up, 7 down); PMID 21131965, 18162042, 21924928, 28487507, 19046990, 33806248, 21943484, 21965331 and 7 more
- KLRC1: ExTRI2, HTRI, NTNU Curated; PMID 15699146, 35278423, 30705677
- NEUROD1: ExTRI2 (2 up, 0 down); PMID 15003631
- ERG: ExTRI2, TRRUST, SIGNOR, NTNU Curated, DoRothEA_A (6 up, 0 down); PMID 21536859
- SOX2: ExTRI2; PMID 23614009
- PDK1: ExTRI2; PMID 34399777
- CHI3L1: ExTRI2 (2 up, 0 down); PMID 31256192
- IGF2: ExTRI2; PMID 19774072
- IGF1: ExTRI2; PMID 19774072
- MYCN: ExTRI2; PMID 20855530
- FGF10: ExTRI2 (3 up, 0 down); PMID 23220102, 16806848, 17103399
- FLG: ExTRI2 (2 up, 0 down); PMID 28928464
- WNT8B: ExTRI2; PMID 17390031
- RAG2: ExTRI2, TFactS (2 up, 1 down); PMID 10845919, 19729201
- ICAM1: ExTRI2; PMID 19452711
- RNF128: ExTRI2; PMID 25145352
- CHST4: ExTRI2, TRRUST; PMID 22446378
- GPR15: ExTRI2; PMID 25531831
- SALL4: ExTRI2; PMID 30097516
- GATA1: ExTRI2, TFactS, GEREDB; PMID 7829479, 7689871
- VWF: ExTRI2 (4 up, 0 down); PMID 29299165, 35572495, 29571895
- CD4: ExTRI2, GEREDB, NTNU Curated (3 up, 0 down); PMID 20696860, 19542428, 20809492, 20706986, 20065998, 23310955, 21948191
- CTLA4: ExTRI2, NTNU Curated (4 up, 0 down); PMID 22951729
- P4HTM: ExTRI2; PMID 36909571
- ARSD: ExTRI2; PMID 34725332
- NTN4: ExTRI2; PMID 35687692
- CD8A: ExTRI2, HTRI, TRRUST, SIGNOR, DoRothEA_A (4 up, 1 down); PMID 11937547, 8413295, 8350061, 11893731, 23310955, 21948191, 20809492
- BHLHE41: GEREDB; PMID 19881507
- KRT1: ExTRI2; PMID 36972303
- CCND1: ExTRI2, NTNU Curated (6 up, 1 down); PMID 23851505, 20154722, 25232488
- CHST2 (carbohydrate sulfotransferase 2): ExTRI2, NTNU Curated (3 up, 0 down); PMID 18849568, 22446378
- NKX3-1: ExTRI2, NTNU Curated (2 up, 0 down); PMID 22848398, 20855495
- CXCL12: ExTRI2; PMID 20636401
- CDH1: ExTRI2, TRRUST, GEREDB, DoRothEA_A (6 up, 1 down); PMID 20189993, 31218575, 19623612, 26825466, 29510139
- FEV: ExTRI2; PMID 36272053
- MIR573: ExTRI2; PMID 26451614
- NR1H3: ExTRI2; PMID 33434281
- PTH: ExTRI2 (7 up, 0 down); PMID 25917456, 26514990, 20484821
- RBBP8 (RB binding protein 8, endonuclease): ExTRI2 (3 up, 0 down); PMID 28481869
- TJP2: ExTRI2; PMID 18477669
- GNRHR: TFactS; PMID 20100814
- FRK: ExTRI2; PMID 28077797
- AQP2: ExTRI2; PMID 9125153, 36328098
- SPTB: ExTRI2; PMID 28499720
- CCR8: ExTRI2; PMID 36107619
- PRKACB: ExTRI2; PMID 34705582
- CARTPT: ExTRI2 (2 up, 0 down); PMID 29275211
- DCTN6: ExTRI2; PMID 31847788
- LMO1: ExTRI2; PMID 23302769
- IL22 (interleukin 22): ExTRI2; PMID 26595886
- GATA2: ExTRI2, GEREDB (3 up, 3 down); PMID 7829479, 19106099, 15499560, 17103399, 19371385, 11719365
- MAF: ExTRI2, DoRothEA_A; PMID 10661403
- SIGLEC10: ExTRI2 (2 up, 0 down); PMID 36547230
- IL9: ExTRI2; PMID 26322481
- ZEB1: ExTRI2, TRRUST, NTNU Curated, DoRothEA_A (6 up, 0 down); PMID 20731704, 29263701, 29453984, 31492753
- CCR3: ExTRI2; PMID 23636060
- CYP19A1: ExTRI2; PMID 16109788
- ZEB2: ExTRI2; PMID 29453984, 26028330
- IL10: ExTRI2, TRRUST, CytReg, GEREDB (12 up, 0 down); PMID 21507199, 28100679, 19828627, 17304625, 26890586, 16517715, 17111354, 32795510 and 4 more
- NOX1 (NADPH oxidase 1): ExTRI2; PMID 28498822
- PTGDR2: ExTRI2 (4 up, 0 down); PMID 29969451, 17910949, 23063330, 14500650
- TEK: ExTRI2, HTRI, TRRUST, DoRothEA_A (8 up, 0 down); PMID 19674970, 34337671, 29979219
- SMAD9: ExTRI2; PMID 36539767
- TP53: ExTRI2; PMID 25232488
- POU4F3: ExTRI2; PMID 22985730
- TOX: ExTRI2; PMID 27345620
- UCP1: ExTRI2 (4 up, 0 down); PMID 32473155
- ABCA1: ExTRI2; PMID 33434281
- SOX9: ExTRI2 (2 up, 0 down); PMID 24120474, 24970776
- BMP5: ExTRI2; PMID 23577196
- YAP1: ExTRI2; PMID 35946556
- AURKA: ExTRI2, NTNU Curated (8 up, 0 down); PMID 21761347, 21761334
- BRCA1: ExTRI2; PMID 36430332
- PAEP: ExTRI2, TRRUST, GEREDB (3 up, 0 down); PMID 19483726
- ENTPD3: ExTRI2 (2 up, 0 down); PMID 31754326
- ZBTB7B: ExTRI2, GEREDB (6 up, 0 down); PMID 19729201, 18776904, 35990681, 37948511, 20706986, 21948191
- RETN: ExTRI2; PMID 32795510
- PLOD3: ExTRI2; PMID 30093726
- SSTR2: ExTRI2; PMID 37094129
- TNFRSF11B: ExTRI2 (2 up, 0 down); PMID 26216189
- SERPINE1: ExTRI2; PMID 32795510
- RPS6KB1: ExTRI2; PMID 22286763, 36232443
- SATB1: ExTRI2; PMID 27454343
- TRBV20OR9-2: ExTRI2 (2 up, 0 down); PMID 1871134, 10826901, 8780159
- CD2: ExTRI2; PMID 8780159, 17357106
- MYCT1: ExTRI2; PMID 37334500
- CREG1: ExTRI2; PMID 34500038
- TH (tyrosine hydroxylase): ExTRI2, GEREDB (6 up, 0 down); PMID 16893419, 25299227, 10835639, 16943277, 20374418
- MYO7A: ExTRI2; PMID 22985730
- ASCL1: ExTRI2; PMID 31819055, 30809125, 16943277
- AQP4: ExTRI2; PMID 34349220, 36328098
- ERVW-1: TRRUST; PMID 15888734
- MUC1 (mucin 1, cell surface associated): ExTRI2, TRRUST, GEREDB (3 up, 0 down); PMID 17078870
- GLS2: ExTRI2, SIGNOR (3 up, 0 down); PMID 31577957
- MYB (MYB proto-oncogene, transcription factor): ExTRI2; PMID 36856111, 22897851
- SLC8A3: ExTRI2 (5 up, 0 down); PMID 34694864
- DNASE2B: ExTRI2; PMID 31847788
- LINC01518: ExTRI2; PMID 34705582
- NCAPH: ExTRI2; PMID 34399777
- HIF1A: ExTRI2; PMID 30660639
- RET: ExTRI2; PMID 25139858, 16319112
- IL4: ExTRI2, TRRUST, SIGNOR, CytReg, NTNU Curated, DoRothEA_A (83 up, 8 down); PMID 12876556, 16498264, 22226971, 16266280, 17277157, 22039304, 21989417, 23232398 and 88 more
- FOXA1: ExTRI2, NTNU Curated (3 up, 0 down); PMID 24802759, 17129787, 21401706, 17616709, 28282036
- CDKN1B: ExTRI2 (2 up, 0 down); PMID 34349220, 31847788
- IL13: ExTRI2, TFactS, CytReg, NTNU Curated, DoRothEA_A (54 up, 13 down); PMID 11893731, 22226971, 26227022, 23796028, 22039304, 21989417, 23232398, 17277157 and 53 more
- TJP1: ExTRI2 (2 up, 0 down); PMID 18477669, 29510139
- SULT2A1: ExTRI2 (2 up, 0 down); PMID 27055914, 36107619
- KISS1: ExTRI2; PMID 28781689
- CHUK: ExTRI2 (2 up, 0 down); PMID 17093266, 17632082
- CDKN1C: ExTRI2; PMID 31847788
- DTX1: ExTRI2, GEREDB (2 up, 0 down); PMID 19564409
- IL33R (interleukin 33 receptor): ExTRI2 (3 up, 0 down); PMID 19666510, 15733533, 26231117, 11441076
- CCL2: ExTRI2; PMID 36232443
- AQP3: ExTRI2; PMID 36328098
- ALDH1A2: ExTRI2, TRRUST (5 up, 0 down); PMID 9819382, 31419443
- ARG1: ExTRI2 (2 up, 0 down); PMID 30115228, 37784913
- ECHS1: ExTRI2; PMID 31690668
- HDAC9: ExTRI2; PMID 23524580
- ICOS: ExTRI2, GEREDB (4 up, 0 down); PMID 17986443, 12847246, 36107619
- TNF: ExTRI2; PMID 16212886
- IL24: ExTRI2, CytReg (3 up, 0 down); PMID 21536806, 17111354
- VIM: ExTRI2; PMID 35946556
- HLA-E: ExTRI2; PMID 32859121
- MYC: ExTRI2, GEREDB, DoRothEA_A (2 up, 0 down); PMID 18471881, 31519704, 23708251
- PLOD2: ExTRI2; PMID 30093726
- BCL2: ExTRI2; PMID 29902578, 20702712, 25410484

Repressed targets (109):
- LINC00887 (long independently transcribed non-coding RNA 887): ExTRI2; PMID 37409966
- CYBB (cytochrome b-245 beta chain): ExTRI2, NTNU Curated (0 up, 2 down); PMID 9801155
- IFNG (interferon gamma): ExTRI2, HTRI, TRRUST, CytReg, NTNU Curated, DoRothEA_A (8 up, 30 down); PMID 8228802, 21507199, 23232398, 20636338, 17717199, 15251440, 19933870, 21632975 and 21 more
- CDKN2B (cyclin dependent kinase inhibitor 2B): ExTRI2 (0 up, 2 down); PMID 35705252
- MFNG (MFNG O-fucosylpeptide 3-beta-N-acetylglucosaminyltransferase): ExTRI2 (0 up, 2 down); PMID 35804829
- GCM2 (GCM transcription factor 2): ExTRI2 (2 up, 1 down); PMID 20484821
- ZNF217 (zinc finger protein 217): ExTRI2, IntAct, DoRothEA_A (1 up, 2 down); PMID 26028330, 27267060
- CASP3 (caspase 3): ExTRI2; PMID 32760217
- PIK3C2A (phosphatidylinositol-4-phosphate 3-kinase catalytic subunit type 2 alpha): ExTRI2; PMID 23428429
- PRL (prolactin): ExTRI2 (1 up, 2 down); PMID 9043071, 7720565
- GJB1 (gap junction protein beta 1): ExTRI2 (0 up, 3 down); PMID 30008849
- NRP1 (neuropilin 1): ExTRI2 (1 up, 1 down); PMID 35993027
- BMF (Bcl2 modifying factor): ExTRI2; PMID 20702712
- BIK (BCL2 interacting killer): ExTRI2; PMID 20702712
- CYB5R2 (cytochrome b5 reductase 2): ExTRI2; PMID 37230023
- TP63 (tumor protein p63): ExTRI2; PMID 26297502, 28282036
- GLUL (glutamate-ammonia ligase): ExTRI2 (1 up, 1 down); PMID 37784918, 21852960
- ENTPD1 (ectonucleoside triphosphate diphosphohydrolase 1): ExTRI2 (0 up, 2 down); PMID 35730568
- HTRA4 (HtrA serine peptidase 4): ExTRI2 (0 up, 2 down); PMID 26899996
- CD5 (CD5 molecule): ExTRI2, GEREDB (0 up, 6 down); PMID 17357106, 19729201
- HMGB1 (high mobility group box 1): ExTRI2; PMID 36412048, 30214576
- FOSL1 (FOS like 1, AP-1 transcription factor subunit): ExTRI2 (0 up, 3 down); PMID 37353480
- IL7R (interleukin 7 receptor): ExTRI2, NTNU Curated (0 up, 2 down); PMID 12027437
- IL12RB2 (interleukin 12 receptor subunit beta 2): ExTRI2, TRRUST, DoRothEA_A (0 up, 3 down); PMID 21632975, 12648458, 15140029, 26552659
- CDKN2C (cyclin dependent kinase inhibitor 2C): ExTRI2, GEREDB (0 up, 9 down); PMID 19411068, 24167278, 34976209, 34373738, 27588406
- CDH3 (cadherin 3): TRRUST; PMID 22120723
- FSCN1 (fascin actin-bundling protein 1): ExTRI2 (0 up, 3 down); PMID 24235142, 28288473
- SOX2-OT (SOX2 overlapping transcript): ExTRI2; PMID 31810000
- NPY1R (neuropeptide Y receptor Y1): ExTRI2; PMID 35401881
- CCR5 (C-C motif chemokine receptor 5): ExTRI2, GEREDB (0 up, 2 down); PMID 16091457
- MSX1 (msh homeobox 1): ExTRI2; PMID 24844359
- CPA3 (carboxypeptidase A3): ExTRI2; PMID 25172496
- SEMA3B (semaphorin 3B): ExTRI2 (1 up, 1 down); PMID 28581515, 30868892
- CUL4B (cullin 4B): ExTRI2; PMID 34026424
- FGFR3 (fibroblast growth factor receptor 3): ExTRI2; PMID 25232488
- PAX5 (paired box 5): ExTRI2; PMID 33103827
- ORMDL3 (ORMDL sphingolipid biosynthesis regulator 3): ExTRI2 (2 up, 1 down); PMID 28031110
- CDK6 (cyclin dependent kinase 6): ExTRI2 (1 up, 1 down); PMID 29767875, 27588406
- CES1 (carboxylesterase 1): ExTRI2; PMID 37577217
- SMARCA2 (SWI/SNF related BAF chromatin remodeling complex subunit ATPase 2): ExTRI2, NTNU Curated (0 up, 2 down); PMID 18082132, 23524580, 24913006
- CXCR3 (C-X-C motif chemokine receptor 3): ExTRI2; PMID 16091457
- VEGFA (vascular endothelial growth factor A): ExTRI2 (1 up, 4 down); PMID 27589565, 27589684, 24448324, 33185864, 37918568
- SNAI2 (snail family transcriptional repressor 2): ExTRI2 (1 up, 4 down); PMID 30464506, 33613720, 34113403, 29453984
- STAT4 (signal transducer and activator of transcription 4): ExTRI2, TRRUST, GEREDB (1 up, 9 down); PMID 21632975, 19124743, 15251440, 18691059, 20660789, 12648458, 14657353, 28415601 and 1 more
- SPDEF (SAM pointed domain containing ETS transcription factor): ExTRI2; PMID 23764000
- IL9R (interleukin 9 receptor): ExTRI2; PMID 25172496
- FMNL1 (formin like 1): ExTRI2; PMID 33324547
- IL6 (interleukin 6): ExTRI2 (2 up, 3 down); PMID 26890586, 32795510, 32472715, 33159167, 31636361, 34295208
- WDR77 (WD repeat domain 77): ExTRI2 (0 up, 2 down); PMID 27274086
- FGFR1 (fibroblast growth factor receptor 1): ExTRI2; PMID 26451614
- STAT3 (signal transducer and activator of transcription 3): ExTRI2 (0 up, 4 down); PMID 28765327, 26424054, 18792410, 33159167
- FOS (Fos proto-oncogene, AP-1 transcription factor subunit): ExTRI2 (2 up, 1 down); PMID 37353480
- CXCL8 (C-X-C motif chemokine ligand 8): ExTRI2 (0 up, 6 down); PMID 26890586, 29966605, 32472715
- EPO (erythropoietin): ExTRI2, HTRI, TRRUST, NTNU Curated, DoRothEA_A (0 up, 3 down); PMID 8677751, 14583613, 18202227
- LOX (lysyl oxidase): ExTRI2, TRRUST (0 up, 8 down); PMID 21892208, 28878297
- IL2RA (interleukin 2 receptor subunit alpha): ExTRI2, DoRothEA_A; PMID 26773150
- TGFBR3 (transforming growth factor beta receptor 3): ExTRI2, TRRUST, NTNU Curated, DoRothEA_A (2 up, 1 down); PMID 24124001
- MOB1A (MOB kinase activator 1A): ExTRI2; PMID 35946556
- STK3 (serine/threonine kinase 3): ExTRI2; PMID 35946556
- IL37 (interleukin 37): ExTRI2 (1 up, 1 down); PMID 32472715
- TBX21 (T-box transcription factor 21): ExTRI2 (1 up, 2 down); PMID 23934330, 23471993, 11973136
- PIK3CG (phosphatidylinositol-4,5-bisphosphate 3-kinase catalytic subunit gamma): ExTRI2; PMID 23428429
- IL18R1 (interleukin 18 receptor 1): ExTRI2, NTNU Curated (0 up, 2 down); PMID 18714006
- GCM1 (GCM transcription factor 1): ExTRI2 (0 up, 3 down); PMID 26899996
- GLS (glutaminase): ExTRI2; PMID 21852960
- NFATC2 (nuclear factor of activated T cells 2): ExTRI2; PMID 18792410
- CXCL1 (C-X-C motif chemokine ligand 1): TRRUST, CytReg (1 up, 1 down); PMID 22120723
- MMP9 (matrix metallopeptidase 9): ExTRI2; PMID 24448324
- BCL11A (BCL11 transcription factor A): ExTRI2; PMID 25172496
- RUNX3 (RUNX family transcription factor 3): ExTRI2, NTNU Curated (0 up, 2 down); PMID 23310955
- FOXC2 (forkhead box C2): TRRUST, SIGNOR (0 up, 4 down); PMID 22120723
- MMP2 (matrix metallopeptidase 2): ExTRI2; PMID 24448324, 34210352
- ST3GAL6 (ST3 beta-galactoside alpha-2,3-sialyltransferase 6): ExTRI2; PMID 32929335
- NOS2 (nitric oxide synthase 2): ExTRI2; PMID 25675838, 37784913
- CCND3 (cyclin D3): ExTRI2; PMID 25232488
- SLCO4C1 (solute carrier organic anion transporter family member 4C1): ExTRI2, TRRUST, NTNU Curated, DoRothEA_A (0 up, 5 down); PMID 23874392
- EOMES (eomesodermin): ExTRI2 (1 up, 1 down); PMID 20399120, 23934330
- FUT7 (fucosyltransferase 7): ExTRI2, TRRUST, NTNU Curated (0 up, 3 down); PMID 17075044
- TNFRSF8 (TNF receptor superfamily member 8): ExTRI2; PMID 18445004
- PGR (progesterone receptor): ExTRI2 (1 up, 1 down); PMID 29535312, 33795819
- BCL11B (BCL11 transcription factor B): ExTRI2 (3 up, 1 down); PMID 35705252, 25172496
- FOXC1 (forkhead box C1): ExTRI2, TRRUST, IntAct, DoRothEA_A (0 up, 4 down); PMID 22120723, 25303530
- ANXA1 (annexin A1): ExTRI2 (0 up, 4 down); PMID 27833268, 38144456
- CASP14 (caspase 14): ExTRI2 (1 up, 1 down); PMID 21930782, 25651379
- RAG1 (recombination activating 1): ExTRI2, TFactS (1 up, 1 down); PMID 30545902, 19729201
- HAND2 (heart and neural crest derivatives expressed 2): ExTRI2; PMID 35438764, 16943277
- LY6E (lymphocyte antigen 6 family member E): ExTRI2; PMID 19483726
- MST1 (macrophage stimulating 1): ExTRI2; PMID 35946556
- MIR183 (microRNA 183): ExTRI2 (0 up, 3 down); PMID 24556500
- AKT1 (AKT serine/threonine kinase 1): ExTRI2; PMID 23428429, 19774072
- DNTT (DNA nucleotidylexotransferase): ExTRI2; PMID 19729201
- PPARG (peroxisome proliferator activated receptor gamma): ExTRI2, HTRI, TFactS, SIGNOR, DoRothEA_A (3 up, 11 down); PMID 15896659, 15632071, 36232443, 37250326, 26109067, 28282036, 32976570, 18522800 and 2 more
- BOK (BCL2 family apoptosis regulator BOK): ExTRI2; PMID 20702712
- IL17RB (interleukin 17 receptor B): ExTRI2; PMID 25172496
- VCAM1 (vascular cell adhesion molecule 1): ExTRI2, GEREDB (0 up, 3 down); PMID 11397697, 19674970
- PCNA (proliferating cell nuclear antigen): ExTRI2; PMID 24346062
- SYP (synaptophysin): ExTRI2 (0 up, 2 down); PMID 36430332, 35269648
- KRT86 (keratin 86): ExTRI2; PMID 19483726
- CCNA2 (cyclin A2): ExTRI2 (0 up, 2 down); PMID 25479686
- IL2 (interleukin 2): ExTRI2; PMID 26890586
- HSD3B1 (hydroxy-delta-5-steroid dehydrogenase, 3 beta- and steroid delta-isomerase 1): ExTRI2; PMID 28655875
- ETS1 (ETS proto-oncogene 1, transcription factor): ExTRI2; PMID 25172496
- IL6R (interleukin 6 receptor): ExTRI2 (1 up, 1 down); PMID 25390970, 26424054
- CX3CL1 (C-X3-C motif chemokine ligand 1): ExTRI2; PMID 29367702
- PRKAA2 (protein kinase AMP-activated catalytic subunit alpha 2): ExTRI2; PMID 35278160
- SPI1 (Spi-1 proto-oncogene): ExTRI2, NTNU Curated (1 up, 7 down); PMID 12027437, 34180951, 25172496, 26385963
- ZFPM1 (zinc finger protein, FOG family member 1): ExTRI2; PMID 25172496
- IL3 (interleukin 3): ExTRI2, CytReg (1 up, 1 down); PMID 17717199, 16174104
- HSD17B1 (hydroxysteroid 17-beta dehydrogenase 1): ExTRI2, TRRUST, TFactS (0 up, 3 down); PMID 9231796, 20100814

Targets with no sign in the literature, given a positive sign by the database's default rules (154):
- EDN1: ExTRI2, HTRI, DoRothEA_A; PMID 19559773, 1370462
- PPIL2 (peptidylprolyl isomerase like 2): HTRI; PMID 19735555
- CSF2: ExTRI2; PMID 37449212
- RBMS1: HTRI, DoRothEA_A; PMID 19559773
- SPINK5: ExTRI2; PMID 24894987
- MYRIP: HTRI, DoRothEA_A; PMID 19559773
- ARNT2: HTRI, DoRothEA_A; PMID 19559773
- SLC26A5: ExTRI2; PMID 21344672, 20006695
- TECTB: ExTRI2; PMID 34349220
- RNF41: ExTRI2; PMID 11358394
- EPOR (erythropoietin receptor): TRRUST, DoRothEA_A; PMID 23577103
- BIRC5: NTNU Curated; PMID 24070653
- ABCC2: HTRI, DoRothEA_A; PMID 19559773
- CD8B: ExTRI2, HTRI, TRRUST, DoRothEA_A; PMID 11937547
- SH3KBP1: DoRothEA_A
- CYP26B1 (cytochrome P450 family 26 subfamily B member 1): ExTRI2; PMID 34349220
- B4GALT1: ExTRI2; PMID 26315939
- RAPGEF3: HTRI; PMID 19559773
- SNAPC1: HTRI; PMID 19559773
- TRAJ60: ExTRI2; PMID 11385613
- EGFR: HTRI, DoRothEA_A; PMID 19559773
- TET2 (tet methylcytosine dioxygenase 2): HTRI, DoRothEA_A; PMID 19559773
- APBA1: HTRI, DoRothEA_A; PMID 19559773
- PF4: HTRI, CytReg; PMID 19559773, 26227022
- TFF1: DoRothEA_A
- ACTR6: IntAct; PMID 26028330
- IL4R (interleukin 4 receptor): DoRothEA_A
- MYH3: HTRI; PMID 19559773
- BHLHE40: ExTRI2; PMID 37449212
- MSNP1: HTRI; PMID 19559773
- BMP4: ExTRI2; PMID 34383890
- SERPINF1: HTRI; PMID 19559773
- FBXO11: HTRI, DoRothEA_A; PMID 19559773
- PDE7B: HTRI, DoRothEA_A; PMID 19559773
- AKAP13: ExTRI2; PMID 21228793
- KMT2E: IntAct, DoRothEA_A; PMID 26028330
- GPR162: HTRI; PMID 19735555
- RPS10P2: HTRI; PMID 19559773
- SST: HTRI, DoRothEA_A; PMID 19559773
- MRPS30: ExTRI2; PMID 29351903
- LRRC61: HTRI; PMID 19559773
- SIRT3: ExTRI2; PMID 36412048
- BCAS3: IntAct, DoRothEA_A; PMID 26028330
- ITGA4: ExTRI2; PMID 34210352
- ZXDC: HTRI, DoRothEA_A; PMID 19735555
- HTR1B: ExTRI2; PMID 36272053
- HBZ: ExTRI2; PMID 10445757
- ACTA2: ExTRI2; PMID 37345845
- SVIL: HTRI, DoRothEA_A; PMID 19559773
- ID2: ExTRI2; PMID 36050414
- CD44: ExTRI2; PMID 34210352
- THSD4 (thrombospondin type 1 domain containing 4): ExTRI2; PMID 25410484
- NETO1 (neuropilin and tolloid like 1): HTRI, DoRothEA_A; PMID 19559773
- ST3GAL4: ExTRI2; PMID 33579350
- FN1: DoRothEA_A
- MIR200B: ExTRI2; PMID 30251680
- FGF8: ExTRI2; PMID 34383890
- TSPAN7: ExTRI2; PMID 9020185
- GREB1 (growth regulating estrogen receptor binding 1): ExTRI2, IntAct, DoRothEA_A; PMID 25303530, 20068169
- RELA: TRRUST; PMID 19686049
- ITPK1: HTRI, DoRothEA_A; PMID 19559773
- SIX6: ExTRI2; PMID 32835548
- QDPR: ExTRI2; PMID 25299227
- VAPB: IntAct, DoRothEA_A; PMID 26028330
- MMP1: ExTRI2, TRRUST, NTNU Curated; PMID 21244711
- LCK: ExTRI2; PMID 8780159
- BLCAP: HTRI, DoRothEA_A; PMID 19559773
- ATP2B1: HTRI, DoRothEA_A; PMID 19559773
- POLR1F: IntAct; PMID 26028330
- GALNT10: HTRI, DoRothEA_A; PMID 19559773
- MIR370: ExTRI2; PMID 37207965
- MDM2: ExTRI2, DoRothEA_A; PMID 35440675
- FNDC3B: HTRI, DoRothEA_A; PMID 19559773
- BPIFB1: HTRI, DoRothEA_A; PMID 19559773
- CTNNA2: HTRI; PMID 19559773
- SLC24A3 (solute carrier family 24 member 3): HTRI, DoRothEA_A; PMID 19559773
- DNAJC17: HTRI; PMID 19559773
- SEPTIN7: HTRI; PMID 19559773
- CLIC3: HTRI; PMID 19559773
- PDGFRL: HTRI; PMID 19559773
- SLIT3: ExTRI2; PMID 25299227
- XKR3: HTRI; PMID 19559773
- TLR5: HTRI, DoRothEA_A; PMID 19559773
- LMO4: ExTRI2; PMID 19924793
- ANXA2P3: HTRI; PMID 19559773
- BFSP2 (beaded filament structural protein 2): ExTRI2; PMID 31847788
- RPL29P19: HTRI; PMID 19559773
- DDX11L2: HTRI; PMID 19559773
- TCF7L2: TRRUST, DoRothEA_A; PMID 22951069
- LCN8: HTRI; PMID 19559773
- MBNL2: ExTRI2, NTNU Curated; PMID 19924793
- DSCAM-AS1 (DSCAM antisense RNA 1): ExTRI2; PMID 29462945
- SLC18A1: ExTRI2; PMID 25299227
- VGLL4: HTRI; PMID 19559773
- AFF3: ExTRI2; PMID 35986039
- HAT1: HTRI; PMID 19559773
- ITM2A: ExTRI2; PMID 24831988, 28415601
- QRSL1: ExTRI2; PMID 28655875, 15499560
- GCNT4: HTRI, DoRothEA_A; PMID 19559773
- MLC1: ExTRI2; PMID 33121982
- TPTE (transmembrane phosphatase with tensin homology): HTRI; PMID 19559773
- DICER1: ExTRI2; PMID 31685800
- TFAP2B: ExTRI2; PMID 34117603
- AURKAIP1: IntAct; PMID 26028330
- KLRD1: ExTRI2; PMID 35278423
- IL18: ExTRI2; PMID 12532106
- LRMDA: HTRI; PMID 19559773
- SERPINB3: ExTRI2; PMID 23199842
- RING1: HTRI; PMID 19559773
- CKB: ExTRI2; PMID 25490397
- NRCAM: HTRI, DoRothEA_A; PMID 19735555
- PACSIN1: HTRI; PMID 19559773
- UMOD: ExTRI2; PMID 24594405
- OPRM1: GEREDB; PMID 16434616
- IGHE (immunoglobulin heavy constant epsilon): ExTRI2; PMID 15637551
- ATOX1: HTRI; PMID 19559773
- PDE3A (phosphodiesterase 3A): HTRI, DoRothEA_A; PMID 19559773
- KDM6A: ExTRI2; PMID 31685800
- UST: HTRI, DoRothEA_A; PMID 19559773
- MGAT5: ExTRI2; PMID 33579350
- DACH1: ExTRI2; PMID 25410484
- NCOA3: IntAct, DoRothEA_A; PMID 26028330
- GRM7: HTRI, DoRothEA_A; PMID 19559773
- RHOH: HTRI, DoRothEA_A; PMID 19559773
- SLIT2: ExTRI2, HTRI, DoRothEA_A; PMID 19559773, 25299227
- EGR2: ExTRI2; PMID 37449212
- SPEF2: HTRI, DoRothEA_A; PMID 19559773
- PHOX2B: ExTRI2; PMID 16943277
- FAM169BP: HTRI; PMID 19559773
- ZW10: HTRI; PMID 19559773
- TPH2: ExTRI2; PMID 36272053
- HTR1A: ExTRI2; PMID 36272053
- ST8SIA6: HTRI, DoRothEA_A; PMID 19559773
- ANO1: ExTRI2; PMID 34349220
- CRYAB: ExTRI2; PMID 19238749
- RTN4IP1: HTRI; PMID 19559773
- SPART: HTRI; PMID 19559773
- AGPAT5: ExTRI2; PMID 17116754
- HLX: ExTRI2; PMID 16473830, 17505023
- RPL10P1: HTRI; PMID 19559773
- ATXN10 (ataxin 10): HTRI, DoRothEA_A; PMID 19559773
- SLITRK6: ExTRI2; PMID 34349220
- ZNF507: HTRI, DoRothEA_A; PMID 19559773
- EPHA7 (EPH receptor A7): HTRI, DoRothEA_A; PMID 19559773
- CDKN2A: HTRI; PMID 19340300
- WASF1: HTRI; PMID 19559773
- NFKB1: TRRUST, DoRothEA_A; PMID 19686049
- TMPRSS5: HTRI; PMID 19559773
- MAPK1: ExTRI2; PMID 33791299
- SLC6A4 (solute carrier family 6 member 4): ExTRI2; PMID 36272053
- CA12: ExTRI2; PMID 36358871
- WTAP: HTRI; PMID 19559773
- MEF2C: ExTRI2; PMID 18079734
- HSPD1: HTRI; PMID 19559773
